Data on one enzyme class from the literature (BRENDA)

Kirk, C.J.; Michell, R.H.; Parry, J.B.; Shears, S.B. Inositol trisphosphate and tetrakisphosphate phosphomonoesterases of rat liver (1987), Biochem. Soc. Trans., 15, 28-32.
Organisms: Rattus norvegicus
Substrates and products: D-myo-inositol 1,3,4-trisphosphate + H2O -> D-myo-inositol 3,4-bisphosphate + phosphate
Inhibitors (-): inositol 1,4-bisphosphate (inositol 1,3,4-trisphosphate as substrate)
Source tissue: liver

Inhorn, R.C.; Majerus, P.W. Inositol polyphosphate 1-phosphatase from calf brain. Purification and inhibition by Li+, Ca2+, and Mn2+ (1987), J. Biol. Chem., 262, 15946-15952.
Organisms: Bos taurus
Natural substrates and products: D-myo-inositol 1,4-bisphosphate + H2O -> D-myo-inositol 4-phosphate + phosphate
Substrates and products: D-myo-inositol 1,3,4-trisphosphate + H2O -> D-myo-inositol 3,4-bisphosphate + phosphate; no substrate: inositol 1,4,5-trisphosphate, inositol 1,3,4,5-tetrakisphosphate
Metals and ions: K+ (activation, 0.05-0.1 M); Mg2+ (requirement); Mg2+ (kinetics); Na+ (activation); Na+ (0.05-0.1 M)
Inhibitors (-): Ca2+; inositol 1,4-bisphosphate (inositol 1,3,4-trisphosphate as substrate); Li+; Mn2+
KM: 0.004-0.005 mM for inositol 1,4-bisphosphate (37°C, pH 7.5)
Specific activity: 12.4 µmol/min/mg (37°C, pH 7.5)
Localisation: cytosol
Source tissue: brain
Molecular weight: 44000 Da (gel filtration)
Temperature optimum: 37 °C (assay at)
Storage: -20°C, several months
Purification: partial

Moyer, J.D.; Reizes, O.; Dean, N.M.; Malinowski, N. D-myo-inositol (1,4)-bisphosphate 1-phosphate. Partial purification from rat liver and characterization (1987), Biochem. Biophys. Res. Commun., 146, 1018-1026.
Organisms: Rattus norvegicus, Rattus norvegicus Sprague-Dawley
Natural substrates and products: D-myo-inositol 1,4-bisphosphate + H2O -> D-myo-inositol 4-phosphate + phosphate [Rattus norvegicus, Rattus norvegicus Sprague-Dawley]
Substrates and products: D-myo-inositol 1,3,4-trisphosphate + H2O -> D-myo-inositol 3,4-bisphosphate + phosphate [Rattus norvegicus, Rattus norvegicus Sprague-Dawley]; no substrate: inositol 1-phosphate (D- or L-myo-isomer) [Rattus norvegicus, Rattus norvegicus Sprague-Dawley]; no substrates are inositol 2-phosphate, or inositol 4-phosphate [Rattus norvegicus, Rattus norvegicus Sprague-Dawley]; no substrate: inositol 1,4,5-trisphosphate, inositol 1,3,4,5-tetrakisphosphate [Rattus norvegicus, Rattus norvegicus Sprague-Dawley]
Metals and ions: Mg2+ (requirement) [Rattus norvegicus]
KM: 0.0009 mM for inositol 1,4-bisphosphate (37°C) [Rattus norvegicus]; 0.02 mM for inositol 1,3,4-trisphosphate (37°C) [Rattus norvegicus]
Specific activity: 0.052 µmol/min/mg [Rattus norvegicus]
Localisation: cytosol [Rattus norvegicus]; soluble [Rattus norvegicus]
Source tissue: liver [Rattus norvegicus]
Molecular weight: 58000 Da (gel filtration) [Rattus norvegicus]
pH optimum: 7.5 [Rattus norvegicus]
pH range: 7-7.9 (about half-maximal activity at pH 7 and pH 7.9) [Rattus norvegicus]
Temperature optimum: 37 °C (assay at) [Rattus norvegicus]
Storage: -20°C, several weeks [Rattus norvegicus]
Purification: partial [Rattus norvegicus]

Morris, A.J.; Storey, D.J.; Downes, P.; Michell, R.H. Dephosphorylation of 1D-myo-inositol 1,4-bisphosphate in rat liver (1988), Biochem. J., 254, 655-660.
Organisms: Rattus norvegicus
Natural substrates and products: D-myo-inositol 1,4-bisphosphate + H2O -> D-myo-inositol 4-phosphate + phosphate
Inhibitors (-): Li+ (kinetics)
KM: 0.0178 mM for inositol 1,4-bisphosphate (37°C, pH 7.2)
Localisation: cytosol; subcellular distribution
Source tissue: liver
Molecular weight: 47000 Da (gel filtration)
Thermal stability: 70 °C (t1/2: 80 s, in crude cytosolic fraction)
Purification: partial

Howell, S.; Barnaby, R.J.; Rowe, T.; Ragan, C.I.; Gee, N.S. Evidence for at least four different inositol bisphosphatases in bovine brain (1989), Eur. J. Biochem., 183, 169-172.
Organisms: Bos taurus
Natural substrates and products: D-myo-inositol 1,4-bisphosphate + H2O -> D-myo-inositol 4-phosphate + phosphate
Metals and ions: Mg2+ (requirement)
Inhibitors (-): 5,5'-dithiobis(nitrobenzoic acid); Li+
Localisation: cytosol
Source tissue: brain
Molecular weight: 38000 Da (gel filtration)

Van Lookeren Campagne, M.M.; Erneux, C.; Van Eijk, R.; Van Haastert, P.J.M. Two dephosphorylation pathways of inositol 1,4,5-trisphosphate in homogenates of the cellular slime mould Dictyostelium discoideum (1988), Biochem. J., 254, 343-350.
Organisms: Dictyostelium discoideum
Natural substrates and products: D-myo-inositol 1,4-bisphosphate + H2O -> D-myo-inositol 4-phosphate + phosphate
Inhibitors (-): Li+; no inhibition by 2,3-bisphosphoglycerate
Localisation: cytosol; soluble
Temperature optimum: 22 °C (assay at)
Purification: partial

Ruiz-Larrea, F.; Drummond, A.H. Pathways of dephosphorylation of 1-D-myo-inositol 1,4,5-trisphosphate in GH3 pituitary tumor cells (1993), Biochim. Biophys. Acta, 1178, 63-72.
Organisms: Rattus norvegicus
Natural substrates and products: D-myo-inositol 1,4-bisphosphate + H2O -> D-myo-inositol 4-phosphate + phosphate
Metals and ions: Na+ (activation); Na+ (activation below 4 mM, inhibition above)
Inhibitors (-): Li+ (reversible); Mg2+ (inhibition above 4 mM, activates below)
KM: 0.004-0.005 mM for inositol 1,4-bisphosphate
Localisation: cytosol
Source tissue: GH3 cell
Purification: partial

Lopez-Coronado, J.M.; Belles, J.M.; Lesage, F.; Serrano, R.; Rodriguez, P.L. A novel mammalian lithium-sensitive enzyme with a dual enzymatic activity, 3'-phosphoadenosine 5'-phosphate phosphatase and inositol-polyphosphate 1-phosphatase (1999), J. Biol. Chem., 274, 16034-16039.
Organisms: Rattus norvegicus
Substrates and products: 2'-phosphoadenosine 5'-phosphate + H2O -> ?; 3'-phosphoadenosine 5'-phosphate + H2O -> AMP + phosphate; 3'-phosphoadenosine 5'-phosphosulfate + H2O -> ?; D-myo-inositol 1,3,4-trisphosphate + H2O -> D-myo-inositol 3,4-bisphosphate + phosphate; D-myo-inositol 1,4-bisphosphate + H2O -> D-myo-inositol 4-phosphate + phosphate
Metals and ions: Mg2+ (strictily dependent on)
Inhibitors (-): Ca2+; Li+
KM: 0.2 mM for inositol 1,4-bisphosphate (30°C, pH 7.5)

Patel, S.; Yenush, L.; Rodriguez, P.L.; Serrano, R.; Blundell, T.L. Crystal structure of an enzyme displaying both inositol-polyphosphate-1-phosphatase and 3'-phosphoadenosine-5'-phosphate phosphatase activities: a novel target of lithium therapy (2002), J. Mol. Biol., 315, 677-685.
Organisms: Rattus norvegicus
Reaction and mechanism: 1D-myo-inositol 1,4-bisphosphate + H2O = 1D-myo-inositol 4-phosphate + phosphate (mechanism)
Crystal structure: in complex with AMP, phosphate and Mg2+

Xiong, L.; Lee, B.; Ishitani, M.; Lee, H.; Zhang, C.; Zhu, J.K. FIERY1 encoding an inositol polyphosphate 1-phosphatase is a negative regulator of abscisic acid and stress signaling in Arabidopsis (2001), Genes Dev., 15, 1971-1984.
Organisms: Arabidopsis thaliana
Natural substrates and products: involved in stress signal transduction and abscisic acid signaling

Woodcock, E.A.; Wang, B.H.; Arthur, J.F.; Lennard, A.; Matkovich, S.J.; Du, X.J.; Brown, J.H.; Hannan, R.D. Inositol polyphosphate 1-phosphatase is a novel antihypertrophic factor (2002), J. Biol. Chem., 277, 22734-22742.
Organisms: Rattus norvegicus
Natural substrates and products: involvement of enzyme in hypertrophic signaling pathways in ventricular myocytes
Source tissue: heart
Application: medicine (involvement of enzyme in hypertrophic signaling pathways in ventricular myocytes)

Caldwell, K.K.; Sosa, M.; Buckley, C.T. Identification of mitogen-activated protein kinase docking sites in enzymes that metabolize phosphatidylinositols and inositol phosphates (2006), Cell Commun. Signal., 4, 2-18.
Organisms: Homo sapiens, Mus musculus
Substrates and products: 1D-myo-inositol 1,4-bisphosphate + H2O -> 1D-myo-inositol 4-phosphate + phosphate [Homo sapiens, Mus musculus]
Metals and ions: Mg2+ (required) [Homo sapiens, Mus musculus]
Inhibitors (-): Li+ [Homo sapiens, Mus musculus]
Application: molecular biology (contains a D-domain as mitogen-activated protein kinase docking site but no FXFP motif) [Homo sapiens]; molecular biology (contains no D-domain and no FXFP motif as mitogen-activated protein kinase docking site) [Mus musculus]

Lu, S.Y.; Zhao, G.R.; Wu, A.M.; Jenks, M.A.; Zhang, S.; Liu, J.Y. Molecular cloning of a cotton phosphatase gene and its functional characterization (2010), Biochemistry (Moscow), 75, 85-94.
Organisms: Gossypium hirsutum, Gossypium hirsutum CRI 12
Substrates and products: 3'-phosphoadenosine 5'-phosphosulfate + H2O -> ? [Gossypium hirsutum, Gossypium hirsutum CRI 12]; 3'-phosphoadenosine 5'-phosphosulfate + H2O -> adenosine 5'-phosphosulfate + phosphate (128% of activity observed with 3'(2'),5'-bisphosphate nucleotide) [Gossypium hirsutum]; adenosine 3',5'-bisphosphate + H2O -> adenosine 5'-phosphate + phosphate [Gossypium hirsutum, Gossypium hirsutum CRI 12]; inositol 1,4,5-trisphosphate + H2O -> ? + phosphate (4.58% of activity observed with 3'(2'),5'-bisphosphate nucleotide) [Gossypium hirsutum]; inositol 1,4-bisphosphate + H2O -> ? + phosphate (35% of activity observed with adenosine 3',5'-bisphosphate) [Gossypium hirsutum]
Metals and ions: Mg2+ (optimal concentration 2mM, 3',5'-bisphosphate nucleotide as substrate) [Gossypium hirsutum]
Inhibitors (-): Ca2+ [Gossypium hirsutum]; K+ [Gossypium hirsutum]; lithium ion [Gossypium hirsutum]; Na+ [Gossypium hirsutum]
IC50: 0.01 mM for Ca2+ (30°C, pH 7.5, 0.55 mM Mg2+, 0.2 mM adenosine 3',5'-bisphosphate as substrate) [Gossypium hirsutum]; 0.05 mM for Ca2+ (30°C, pH 7.5, 2 mM Mg2+, 0.2 mM adenosine 3',5'-bisphosphate as substrate) [Gossypium hirsutum]; 0.2 mM for lithium ion (30°C, pH 7.5, 2 mM Mg2+, 0.2 mM adenosine 3',5'-bisphosphate as substrate) [Gossypium hirsutum]; 0.8 mM for Ca2+ (30°C, pH 7.5, 5 mM Mg2+, 0.2 mM adenosine 3',5'-bisphosphate as substrate) [Gossypium hirsutum]; 100 mM for Na+ (30°C, pH 7.5, 2 mM Mg2+, 0.2 mM adenosine 3',5'-bisphosphate as substrate) [Gossypium hirsutum]; 200 mM for K+ (30°C, pH 7.5, 2 mM Mg2+, 0.2 mM adenosine 3',5'-bisphosphate as substrate) [Gossypium hirsutum]
KM: for 3'-phosphoadenosine 5'-phosphosulfate (KM value lower than 0.01 mM) [Gossypium hirsutum]
Subunits: x * 37000, SDS-PAGE [Gossypium hirsutum]
Molecular weight: 37000 Da (x * 37000, SDS-PAGE) [Gossypium hirsutum]
pH optimum: 7.5 (30°C, 2 mM Mg2+, adenosine 3',5'-bisphosphate as substrate) [Gossypium hirsutum]
pH range: 6.5-9 (adenosine 3',5'-bisphosphate as substrate) [Gossypium hirsutum]
Temperature optimum: 30-60 °C (pH 7.5, 2 mM Mg2+, adenosine 3',5'-bisphosphate as substrate) [Gossypium hirsutum]
Cloning: His-tagged version expressed in Escherichia coli BL21(DE3), expressed in Saccharomyces cerevisiae JRM4 [Gossypium hirsutum]
Purification: immobilized metal ion affinity chromatography (Ni2+) [Gossypium hirsutum]

Kim, B.H.; von Arnim, A.G. FIERY1 regulates light-mediated repression of cell elongation and flowering time via its 3(2),5-bisphosphate nucleotidase activity (2009), Plant J., 58, 208-219.
Organisms: Arabidopsis thaliana
Expression: light-regulated
Cloning: for genetic complementation

Jia, Q.; Kong, D.; Li, Q.; Sun, S.; Song, J.; Zhu, Y.; Liang, K.; Ke, Q.; Lin, W.; Huang, J. The function of inositol phosphatases in plant tolerance to abiotic stress (2019), Int. J. Mol. Sci., 20, 3999.
Organisms: Arabidopsis thaliana
Substrates and products: 1D-myo-inositol 1,4-bisphosphate + H2O -> 1D-myo-inositol 4-phosphate + phosphate
Function: physiological function (the enzyme alters abscisic acid, auxin and stress signaling (cold, drought, salt,lithium, high light, cadmium), venation patterning)
Localisation: chloroplast; mitochondrion
Source tissue: vascular tissue

Dollins, D.E.; Xiong, J.P.; Endo-Streeter, S.; Anderson, D.E.; Bansal, V.S.; Ponder, J.W.; Ren, Y.; York, J.D. A structural basis for lithium and substrate binding of an inositide phosphatase (2021), J. Biol. Chem., 296, 100059.
Organisms: Bos taurus
Substrates and products: inositol 1,3,4-trisphosphate + H2O -> inositol 3,4-bisphosphate + phosphate
Inhibitors (-): Li+ (structural basis for uncompetitive lithium inhibition and substrate recognition. A sequence motif for metal binding within this family of regulatory phosphatases is defined. Lthium preferentially occupies a key site involved in metal-activation only when substrate or product is added. Mutation of a conserved residue that selectively coordinates the putative lithium-binding site results in a dramatic 100fold reduction in the inhibitory constant as compared with wild-type)
Ki: 1.1 mM for Li+ (wild-type enzyme, pH and temperature not specified in the publication); 107 mM for Li+ (mutant enzyme D54A, pH and temperature not specified in the publication)
KM: 0.011 mM for inositol 1,3,4-trisphosphate (mutant enzyme D54A, pH and temperature not specified in the publication); 0.031 mM for inositol 1,3,4-trisphosphate (wild-type enzyme, pH and temperature not specified in the publication)
Variants: D54A (mutation of D54 results in loss of INPP1 activity without significantly changing the substrate affinity. Mutation of a conserved residue that selectively coordinates the putative lithium-binding site results in a dramatic 100fold reduction in the inhibitory constant as compared with wild-type enzyme)
Crystal structure: hanging drop vapour diffusion method at 20°C
Cloning: INPP1 is transfected into Sf9 insect cells via baculovirus infection

Enzyme: EC 3.1.3.57: inositol-1,4-bisphosphate 1-phosphatase.
BRENDA pathways: myo-inositol biosynthesis
KEGG pathways: Biosynthesis of secondary metabolites; Inositol phosphate metabolism; Microbial metabolism in diverse environments; Streptomycin biosynthesis; Sulfur metabolism
MetaCyc pathways: D-myo-inositol (1,4,5)-trisphosphate degradation; myo-inositol biosynthesis; phytate degradation I
Inhorn 1987, Protein: calf
Moyer 1987, Protein: Sprague-Dawley [Rattus norvegicus, Rattus norvegicus Sprague-Dawley]
Lopez-Coronado 1999, Protein: Bpnt1 (Q9Z1N4) (enzyme has additional activity of 3-phosphoadenosine 5-phosphate phosphatase)
Patel 2002, Protein: Bpnt1 (Q9Z1N4)
Caldwell 2006, Protein: INPP1 (P49441) [Homo sapiens]; Inpp1 (P49442) [Mus musculus]
Caldwell 2006, Names used: inositol-1,4-bisphosphate 1-phosphatase [Homo sapiens, Mus musculus]; inositol-polyphosphate 1-phosphatase [Homo sapiens, Mus musculus]; INPP [Homo sapiens, Mus musculus]
Lu 2010, Protein: Q8VWZ6 (cv. CRI 121) [Gossypium hirsutum]
Lu 2010, Names used: inositol polyphosphate 1-phosphatase (dual activities: 3',5'-bisphosphate nucleotidase) [Gossypium hirsutum]
Kim 2009, Protein: SAL1 (Q42546)
Kim 2009, Names used: inositol polyphosphate-1-phosphatase (dual enzymatic activity: 3'(2'),5'-bisphosphate nucleosidase, gene FRY1, FIERY1)
Jia 2019, Protein: SAL1 (Q42546), SAL2 (O49623)
Jia 2019, Names used: At5G63980; At5G64000; AtSAL1; AtSAL2
Dollins 2021, Protein: INPP1 (P21327)
Dollins 2021, Names used: inositol polyphosphate 1-phosphatase; INPP1